EC 1.4.1.27: glycine cleavage system

Reaction catalysed:
- (6S)-5,6,7,8-tetrahydrofolate + glycine + NAD(+) = (6R)-5,10-methylene-5,6,7,8-tetrahydrofolate + NH4(+) + CO2 + NADH
Other names: GCV
Comments:
- The glycine cleavage (GCV) system is a large multienzyme complex that belongs to the 2-oxoacid dehydrogenase complex family, which also includes EC 1.2.1.25, EC 1.2.1.105, EC 1.2.1.104 and EC 2.3.1.190.
- The GCV system catalyzes the reversible oxidation of glycine, yielding carbon dioxide, ammonia, 5,10-methylenetetrahydrofolate and a reduced pyridine nucleotide.
- Tetrahydrofolate serves as a recipient for one-carbon units generated during glycine cleavage to form the methylene group.
- The GCV system consists of four protein components, the P protein (EC 1.4.4.2), T protein (EC 2.1.2.10), L protein (EC 1.8.1.4), and the non-enzyme H protein (lipoyl-carrier protein).
- The P protein catalyzes the pyridoxal phosphate-dependent liberation of CO2 from glycine, leaving a methylamine moiety.
- The methylamine moiety is transferred to the lipoic acid group of the H protein, which is bound to the P protein prior to decarboxylation of glycine.
- The T protein catalyzes the release of ammonia from the methylamine group and transfers the remaining C1 unit to tetrahydrofolate, forming 5,10-methylenetetrahydrofolate.
- The L protein then oxidizes the lipoic acid component of the H protein and transfers the electrons to NAD(+), forming NADH.
Class: Oxidoreductases (EC 1.-.-.-) > Acting on the CH-NH2 group of donors (EC 1.4.-.-) > With NAD(+) or NADP(+) as acceptor (EC 1.4.1.-)
Rhea reactions: (6S)-5,6,7,8-tetrahydrofolate + glycine + NAD(+) = (6R)-5,10-methylene-5,6,7,8-tetrahydrofolate + NH4(+) + CO2 + NADH (RHEA:27758)
